Drug group: beta-Lactamase inhibitor
KEGG drug group DG01479

Class:
  Antibacterial

Members:
  Sulbactam
  D08533  Sulbactam (INN)
  D02223  Sulbactam sodium (JP19/USP)
  D03705  Sulbactam benzathine (USAN)
  D03706  Sulbactam pivoxil (USAN)
  Tazobactam
  D00660  Tazobactam (JP19/USP/INN)
  D03707  Tazobactam sodium (JAN/USAN)
  Sultamicillin
  D05972  Sultamicillin (USAN/INN)
  D01668  Sultamicillin tosilate hydrate (JP19)  <JP>
  Clavulanic acid
  D07711  Clavulanic acid (INN)
  D02370  Clavulanate potassium (JP19/USP)
  Durlobactam
  D11591  Durlobactam (USAN/INN)
  D11592  Durlobactam sodium (USAN)
  Taniborbactam
  D11718  Taniborbactam (USAN/INN)
  D11719  Taniborbactam hydrochloride (USAN)
  Avibactam
  D10340  Avibactam sodium (JAN)
  D12447  Avibactam tomilopil (USAN)
  Ledaborbactam
  D12471  Ledaborbactam (USAN/INN)
  D12472  Ledaborbactam etzadroxil (USAN/INN)
  Xeruborbactam
  D12959  Xeruborbactam (USAN/INN)
  D12960  Xeruborbactam sodium (USAN)
  Zidebactam
  D13311  Zidebactam (USAN/INN)
  D13312  Zidebactam dihydrate
  D10726  Relebactam (USAN); Relebactam hydrate (JAN)
  D10998  Vaborbactam (USAN/INN)
  D11329  Nacubactam (JAN/USAN)
  D12817  Enmetazobactam (USAN/INN)

Comment:
  ATC code: J01CG
